Pathway figure: Anabolic and catabolic routes of ceramide metabolism
Paper: Tamoxifen regulation of sphingolipid metabolism—therapeutic implications. Samy A F Morad, et al. Biochim Biophys Acta. ;1851(9):1134-1145. PMC4516673, F1

Caption: Anabolic and catabolic routes of ceramide metabolism. Ceramide, shown in blue, the aliphatic backbone of sphingolipids, can be converted to sphingomyelin, ceramide 1-phosphate, and glucosylceramide. Ceramide, a tumor suppressor, induces apoptosis. Glycosylation (conversion to GC) is a prominent metabolic pathway in multidrug resistant cancer cells; glycosylation as well leads to ceramide resistance. If ceramide is hydrolyzed by ceramidase, sphingosine and free fatty acid are generated. The sphingosine can be metabolized to sphingosine 1-phosphate, a mitogenic entity, by sphingosine kinase. Various points in ceramide metabolism can be activated or inhibited, providing a useful strategy for studying ceramide-related events. GC, glucosylceramide. Note: arrows to designate several of the back-reactions are not included in this figure; for example, beta-glucocerebrosidase, also known as D-glucosyl-N-acylsphingosine glucohydrolase, which catalyzes cleavage by hydrolysis of the beta-glucosidic linkiage of glucosylceramide.
